Myosin light chain kinase, smooth muscle (MYLK, UniProt Q15746)

Organism: Homo sapiens
Cofactors: Magnesium, Calcium
EC: 2.7.11.18

Reactions catalysed:
Myosin light chain 1/3, skeletal muscle isoform => Myosin light chain 1/3, skeletal muscle isoform + Phosphate
Myosin light chain 3 => Myosin light chain 3 + Phosphate

Reactions it takes part in:
Myosin light chain kinase, smooth muscle => Myosin light chain kinase, smooth muscle + Phosphate; catalysed by cAMP-dependent protein kinase catalytic subunit beta

Regulation:
Myosin light chain kinase, smooth muscle activates (+) Myosin regulatory light chain 2, ventricular/cardiac muscle isoform
[Calcium:Calmodulin] activates (+) Myosin light chain kinase, smooth muscle

Function:
Calcium/calmodulin-dependent enzyme implicated in smooth muscle contraction via phosphorylation of myosin light chains (MLC). Also regulates actin-myosin interaction through a non- kinase activty. Implicated in the regulation of endothelial as well as vascular permeability. In the nervous system it has been shown to control the growth initiation of astrocytic processes in culture and to participate in transmitter release at synapses formed between cultured sympathetic ganglion cells. Critical participant in signaling sequences that result in fibroblast apoptosis